Regulated entity: SLC12A2
Type: protein
Organism: Homo sapiens
Identifier: P55011
Protein name: Solute carrier family 12 member 2

Curated causal relations that act on it:
1. OXSR1 (Serine/threonine-protein kinase OSR1) up-regulates SLC12A2 by phosphorylation at Thr212 (TNTYYLRtFGHNTMD), Thr207 (YYDTHTNtYYLRTFG), Thr203 (HQHYYYDtHTNTYYL).
  Evidence (PMID 12145304; Homo sapiens): Oxidative stress-responsive kinase-1 (osr1) is a known upstream regulator of n(k)ccs. these results suggest that, globally, osr1 is involved in the regulation of bp and renal tubular na(+) reabsorption mainly via the activation of nkcc1 and nkcc2.
  Evidence (PMID 16669787; Homo sapiens): We have identified three residues in nkcc1 (thr175/thr179/thr184 in shark or thr203/thr207/thr212 in human) that are phosphorylated by spak and osr1 / exposure of hek-293 (human embryonic kidney) cells to osmotic stress, which leads to phosphorylation and activation of nkcc1, increased phosphorylation of nkcc1 at the sites targeted by spak/osr1
  Evidence (PMID 12145304; Homo sapiens): The secretory na-k-cl cotransporter nkcc1 is activated by secretagogues through a phosphorylation-dependent mechanism. three phosphoacceptor sites were identified in the n-terminal domain of the protein (at thr184, thr189, and thr202) none of these residues occurs in the context of strong consensus sites for known ser/thr kinases.
2. STK39 (STE20/SPS1-related proline-alanine-rich protein kinase) up-regulates the activity of SLC12A2 by phosphorylation.
  Evidence (PMID 16990453): This phosphorylation event activates PASK, which in turn phosphorylates and activates NKCC1
3. WNK1 (Serine/threonine-protein kinase WNK1) up-regulates the activity of SLC12A2 by phosphorylation at Thr1023 (QKKQGKNtIDVWWLF).
  Evidence (PMID 36318922; Homo sapiens, HEK-293 cell): Combining these biochemical studies with the live cell imaging data, these results collectively suggest that the entire CTD is necessary for WNK1 to drive optimal SPAK/OSR1 activation and downstream NKCC1/KCC phosphorylation via PS.
4. WNK3 (Serine/threonine-protein kinase WNK3) up-regulates the activity of SLC12A2 by phosphorylation.
  Evidence (PMID 21613606): We have shown that with-no-lysine kinase 3 (WNK3) possesses several properties that suggest it could be the Cl−/volume-sensitive regulatory kinase that, in association with protein phosphatases, reciprocally modifies the phosphorylation/dephosphorylation states of the SLC12 proteins and thus their activities WNK3 activates NKCC1/2 and NCC and inhibits the KCCs
5. AMPK (complex: PRKAB2, PRKAG1, PRKAA2, PRKAA1, PRKAG3, PRKAG2, PRKAB1) down-regulates the activity of SLC12A2 by phosphorylation at Ser77 (RPLGPTPsQSRFQVD).
  Evidence (PMID 24702155; in vitro): AMPK was found to directly phosphorylate a recombinant human-NKCC1 N-terminal fragment (1-293) with the phosphorylated site identified as S77. Mutation of Serine 77 to Alanine partially prevented the inhibitory effect of A-769662 on NKCC1 activity. In conclusion, AMPK can act to reduce NKCC1-mediated transport.